Pathway figure: Signaling pathway activity downstream of CB1
Paper: Cannabidiol as a Novel Therapeutic for Immune Modulation. Nadia Peyravian, et al. Immunotargets Ther. 2020;9:131-140. PMC7445536, F2
Automatic matches of the figure's words to Homo sapiens gene names (unchecked): PIK3CA, PIK3CB, PIK3CD, PIK3CG, PIK3R3, PIK3R4, PIK3R5, PIK3R6, PIK3R1, PIK3R2, AKT1, AKT2, AKT3, PRKAR1A, PRKAR1B, PRKAR2A, PRKAR2B, PRKACA, PRKACB, PRKACG

Caption: Signaling pathway activity downstream of CB1. Activated CB1 receptor couples with Gi/o to inhibit adenyl cyclase (AC) activity, thus inhibiting cyclic adenosine monophosphate (cAMP) production and protein kinase A (PKA) activity. CB1 receptor activation also regulates mitogen-activated protein kinases (MAPK) and phosphoinositide 3-kinase (PI3K)/protein kinase B (Akt) pathways.
